Organism: Bacillus subtilis 168
Source: DBTBS 4.1

Genes
Genes Synonyms Direction Genome position Function COG ID
ydiO
+ 655223..656506 COG0270L
ydiP
+ 656528..657697 COG0270L

Operon evidence: Northern blotting (3.0 kb transcript)
Reference: Ohshima H, et al. (2002), Genbank AB007637
Comments: The measured length of the mRNA transcript suggests that the upstream ydiN gene also belongs to this operon.

Promoters

Binding factor Regulation Location Absolute position Binding seq.(cis-element) Experimental evidence
LexA Negative ND 655154..655177 GATAAAGAACATTCGTTCTTGTAT Au N, et al. (2005): GS AR DB

Terminator

Terminator sequence Absolute position Position from stop codon Free energy [kcal/mol] Downstream of
AGTATCGGAGCTGGATAAAACCAGCTCCGTTTTTTATCTTTAAT
     >>>>>>>>>      <<<<<<<<<
657732..657755
35..58
-18.2
ydiP

Regulated operon: ydiOP
